Pathway figure: Signaling pathways involving PKR-mediated inflammation and immune regulation
Paper: PKR-Dependent Inflammatory Signals. Rui Kang, et al. Sci Signal. ;5(247):pe47-pe47. PMC3656404, Fig. 1
Candidate Homo sapiens genes, from OCR of the figure and alias matching: TNF, EIF2A, AIM2, NLRC4, ATF2, IRF3, HMGB1

Caption: Signaling pathways involving PKR-mediated inflammation and immune regulation. (A) PKR is required for inflammasome activation. PAMPs and DAMPs promote the autophosphorylation and activation of PKR. Active PKR physically interacts with NLRP1, NLRP3, NLRC4, and AIM2 and promotes the release of inflammasome-dependent cytokines, including IL-1β, IL-18, and HMGB1. LPS, lipopolysaccharide. (B) The activation of PKR is induced by many different stimuli, such as cytokines, bacterial and viral infection, and DNA damage. Activation of PKR results in its dimerization and autophosphorylation. The activation of PKR in turn triggers the production of IFN and proinflammatory cytokines through transcriptional regulatory signals. In addition, the FADD–caspase-8 pathway mediates the proapoptotic activity of PKR, whereas the eIF2α-LC3 pathway mediates the proautophagic activity of PKR. Both apoptosis and autophagy are important in the regulation of inflammation and immunity.
